Reaction: H2O + Benzyloxycarbonyl-Gly-Ile-NH2 <-> Benzyloxycarbonyl-Gly + Isoleucinamide (SABIO-RK)
MetaNetX Reaction: MNXR132402

Bacillus thermoproteolyticus: thermolysin (EC 3.4.24.27), npr (P00800). Source: Thermolysin: kinetic study with oligopeptides (PMID 4993757).
  - H2O + Benzyloxycarbonyl-Gly-Ile-NH2 => Benzyloxycarbonyl-Gly + Isoleucinamide; rate law Michaelis-Menten; pH 7, 40 °C; Km(Benzyloxycarbonyl-Gly-Ile-NH2) 0.0333 M, kcat 59.3 s^-1, kcat/Km(Benzyloxycarbonyl-Gly-Ile-NH2) 1800 M^-1 s^-1, concentration(unknown compound) 0.0004 mg/ml, concentration(Benzyloxycarbonyl-Gly-Ile-NH2) 0.0075 M